MNXR150865: protodioscin glucohydrolase

Reaction: D-glucose + 26-deglucoprotodioscin = protodioscin + H2O
Mass and charge balanced.
Compounds:
- D-glucose (MNXM1364061; chebi:4167), C6H12O6, charge 0, SMILES OC[C@H]1OC(O)[C@H](O)[C@@H](O)[C@@H]1O
- 26-deglucoprotodioscin (MNXM728796; chebi:74026), C45H74O17, charge 0, SMILES C[C@@H](CO)CC[C@@]1(O)O[C@H]2C[C@H]3[C@@H]4CC=C5C[C@@H](O[C@@H]6O[C@H](CO)[C@@H](O[C@@H]7O[C@@H](C)[C@H](O)[C@@H](O)[C@H]7O)[C@H](O)[C@H]6O[C@@H]6O[C@@H](C)[C@H](O)[C@@H](O)[C@H]6O)CC[C@]5(C)[C@H]4CC[C@]3(C)[C@H]2[C@@H]1C
- protodioscin (MNXM25652; chebi:8588), C51H84O22, charge 0, SMILES C[C@H](CC[C@@]1(O)O[C@H]2C[C@H]3[C@@H]4CC=C5C[C@@H](O[C@@H]6O[C@H](CO)[C@@H](O[C@@H]7O[C@@H](C)[C@H](O)[C@@H](O)[C@H]7O)[C@H](O)[C@H]6O[C@@H]6O[C@@H](C)[C@H](O)[C@@H](O)[C@H]6O)CC[C@]5(C)[C@H]4CC[C@]3(C)[C@H]2[C@@H]1C)CO[C@@H]1O[C@H](CO)[C@@H](O)[C@H](O)[C@H]1O
- H2O (WATER; mnx:WATER), H2O, charge 0, SMILES [H]O[H]
EC numbers: 3.2.1.186 (protodioscin 26-O-beta-D-glucosidase)

The same reaction in each source database:
- KEGG R10530 (protodioscin glucohydrolase): Protodioscin + H2O <=> 26-Deglucoprotodioscin + D-Glucose
- MetaCyc RXN-14633: protodioscin + H2O => 26-degluco-protodioscin + D-glucopyranose
- Rhea 37895: protodioscin + H2O = 26-deglucoprotodioscin + D-glucose
- ModelSEED rxn40306 (protodioscin glucohydrolase): H2O + Protodioscin = D-Glucose + 26-Deglucoprotodioscin
- ModelSEED rxn44932: H2O + protodioscin = D-Glucose + 26-degluco-protodioscin
